Pathway: polypeptide chain elongation
Organism: Burkholderia orbicola (strain AU 1054)

Class: Protein biosynthesis

Member: Elongation factor P, gene efp (Bcen_0661), UniProt Q1BXT4
  Location: Cytoplasm
  Function: Involved in peptide bond synthesis. Stimulates efficient translation and peptide-bond synthesis on native or reconstituted 70S ribosomes in vitro. Probably functions indirectly by altering the affinity of the ribosome for aminoacyl-tRNA, thus increasing their reactivity as acceptors for peptidyl transferase.
  Evidence for the pathway: by sequence model
